Reaction: H+ + NADPH + O2 + 1-beta-Hydroxy-5-epiaristolochene <-> H2O + NADP+ + Capsidiol (SABIO-RK)

Nicotiana tabacum: 5-epiaristolochene 1,3-dihydroxylase (EC 1.14.14.149), CYP71D20 (Q94FM7). Source: Kinetic and Molecular Analysis of 5-Epiaristolochene 1,3-Dihydroxylase, a Cytochrome P450 Enzyme Catalyzing Successive Hydroxylations of Sesquiterpenes (PMID 15522862).
  - H+ + NADPH + O2 + 1-beta-Hydroxy-5-epiaristolochene => H2O + Capsidiol + NADP+; rate law Michaelis-Menten; recombinant; pH 7.5, 30 °C; kcat/Km(1-beta-Hydroxy-5-epiaristolochene) 3.344e+05 M^-1 s^-1, kcat 0.582 ± 0.006 s^-1, concentration(1-beta-Hydroxy-5-epiaristolochene) 5e-07 to 3e-05 M, concentration(NADPH) 0.0024 M, Km(1-beta-Hydroxy-5-epiaristolochene) 1.74e-06 ± 8e-08 M
  - O2 + H+ + NADPH + 1-beta-Hydroxy-5-epiaristolochene => H2O + Capsidiol + NADP+
  - NADPH + O2 + H+ + 1-beta-Hydroxy-5-epiaristolochene => Capsidiol + NADP+ + H2O
  - 1-beta-Hydroxy-5-epiaristolochene + O2 + H+ + NADPH => NADP+ + Capsidiol + H2O